Organism: Homo sapiens

Regulation collected from pathway and interaction resources:
SGK3 (Serine/threonine-protein kinase Sgk3) acts on [this gene product] [PhosphoSite; PMID 33762355]
Signalling regulators without a cited paper, each activates [this gene product]: CITED2, CREBBP, EP300, MED1, NCOA1, NRIP1, PPARGC1A, RXRA, SRA1 [Wang]
Signalling regulators without a cited paper, each inhibits [this gene product]: JUN, PPARA, RELA, SP1, STAT5A, STAT5B [Wang]
Phosphorylation at Ser318 by SGK3 [PhosphoSite]
Binding partners, no direction known: NDRG1 [HPRD, SPIKE; PMID 17220478, 17145710]

Intercellular roles and location: intracellular

Target: HSD17B4
Identifier: P51659
Protein name: Peroxisomal multifunctional enzyme type 2